Causal activity model. Organism: Saccharomyces cerevisiae S288C.

1. glucose-6-phosphate isomerase activity, enabled by PGI1 [GO_REF:0000123]
   D-glucopyranose 6-phosphate => beta-D-fructofuranose 6-phosphate(2-) [GO_REF:0000123]
   occurs in: cytosol [GO_REF:0000123]
   part of: glycolytic process [GO_REF:0000123]
   provides input for step 2 (CPX-554 6-phosphofructokinase activity) [GO_REF:0000123]
2. 6-phosphofructokinase activity, enabled by CPX-554 [GO_REF:0000123]
   ATP(4-) + beta-D-fructofuranose 6-phosphate(2-) => hydron + beta-D-fructofuranose 1,6-bisphosphate(4-) + ADP(3-) [GO_REF:0000123]
   occurs in: cytosol [GO_REF:0000123]
   part of: glycolytic process [GO_REF:0000123]
   provides input for step 4 (FBA1 fructose-bisphosphate aldolase activity) [GO_REF:0000123]; step 3 (FBP1 fructose 1,6-bisphosphate 1-phosphatase activity) [GO_REF:0000123]
3. fructose 1,6-bisphosphate 1-phosphatase activity, enabled by FBP1 [GO_REF:0000123]
   water + beta-D-fructofuranose 1,6-bisphosphate(4-) => hydrogenphosphate + beta-D-fructofuranose 6-phosphate(2-) [GO_REF:0000123]
   occurs in: cytosol [GO_REF:0000123]
   part of: glycolytic process [GO_REF:0000123]
   provides input for step 2 (CPX-554 6-phosphofructokinase activity) [GO_REF:0000123]
4. fructose-bisphosphate aldolase activity, enabled by FBA1 [GO_REF:0000123]
   beta-D-fructofuranose 1,6-bisphosphate(4-) => glycerone phosphate(2-) + D-glyceraldehyde 3-phosphate(2-) [GO_REF:0000123]
   occurs in: cytosol [GO_REF:0000123]
   part of: glycolytic process [GO_REF:0000123]
   provides input for step 8 (TDH1 glyceraldehyde-3-phosphate dehydrogenase (NAD+) (phosphorylating) activity) [GO_REF:0000123]; step 5 (TPI1 triose-phosphate isomerase activity) [GO_REF:0000123]; step 7 (TDH2 glyceraldehyde-3-phosphate dehydrogenase (NAD+) (phosphorylating) activity) [GO_REF:0000123]; step 6 (TDH3 glyceraldehyde-3-phosphate dehydrogenase (NAD+) (phosphorylating) activity) [GO_REF:0000123]
5. triose-phosphate isomerase activity, enabled by TPI1 [GO_REF:0000123]
   glycerone phosphate(2-) => D-glyceraldehyde 3-phosphate(2-) [GO_REF:0000123]
   occurs in: cytosol [GO_REF:0000123]
   part of: glycolytic process [GO_REF:0000123]
   provides input for step 8 (TDH1 glyceraldehyde-3-phosphate dehydrogenase (NAD+) (phosphorylating) activity) [GO_REF:0000123]; step 7 (TDH2 glyceraldehyde-3-phosphate dehydrogenase (NAD+) (phosphorylating) activity) [GO_REF:0000123]; step 6 (TDH3 glyceraldehyde-3-phosphate dehydrogenase (NAD+) (phosphorylating) activity) [GO_REF:0000123]
6. glyceraldehyde-3-phosphate dehydrogenase (NAD+) (phosphorylating) activity, enabled by TDH3 [GO_REF:0000123]
   D-glyceraldehyde 3-phosphate(2-) + NAD(1-) + hydrogenphosphate => 3-phosphonato-D-glyceroyl phosphate(4-) + hydron + NADH(2-) [GO_REF:0000123]
   occurs in: cytosol [GO_REF:0000123]
   part of: glycolytic process [GO_REF:0000123]
   provides input for step 9 (PGK1 phosphoglycerate kinase activity) [GO_REF:0000123]
7. glyceraldehyde-3-phosphate dehydrogenase (NAD+) (phosphorylating) activity, enabled by TDH2 [GO_REF:0000123]
   D-glyceraldehyde 3-phosphate(2-) + NAD(1-) + hydrogenphosphate => 3-phosphonato-D-glyceroyl phosphate(4-) + hydron + NADH(2-) [GO_REF:0000123]
   occurs in: cytosol [GO_REF:0000123]
   part of: glycolytic process [GO_REF:0000123]
   provides input for step 9 (PGK1 phosphoglycerate kinase activity) [GO_REF:0000123]
8. glyceraldehyde-3-phosphate dehydrogenase (NAD+) (phosphorylating) activity, enabled by TDH1 [GO_REF:0000123]
   hydrogenphosphate + NAD(1-) + D-glyceraldehyde 3-phosphate(2-) => hydron + 3-phosphonato-D-glyceroyl phosphate(4-) + NADH(2-) [GO_REF:0000123]
   occurs in: cytosol [GO_REF:0000123]
   part of: glycolytic process [GO_REF:0000123]
   provides input for step 9 (PGK1 phosphoglycerate kinase activity) [GO_REF:0000123]
9. phosphoglycerate kinase activity, enabled by PGK1 [GO_REF:0000123]
   ADP(3-) + 3-phosphonato-D-glyceroyl phosphate(4-) => ATP(4-) + 3-phosphonato-D-glycerate(3-) [GO_REF:0000123]
   occurs in: cytosol [GO_REF:0000123]
   part of: glycolytic process [GO_REF:0000123]
   provides input for step 10 (GPM1 phosphoglycerate mutase activity) [GO_REF:0000123]
10. phosphoglycerate mutase activity, enabled by GPM1 [GO_REF:0000123]
   3-phosphonato-D-glycerate(3-) => 2-phosphonato-D-glycerate(3-) [GO_REF:0000123]
   occurs in: cytosol [GO_REF:0000123]
   part of: glycolytic process [GO_REF:0000123]
   provides input for step 12 (ENO1 phosphopyruvate hydratase activity) [GO_REF:0000123]; step 11 (ENO2 phosphopyruvate hydratase activity) [GO_REF:0000123]
11. phosphopyruvate hydratase activity, enabled by ENO2 [GO_REF:0000123]
   2-phosphonato-D-glycerate(3-) => phosphonatoenolpyruvate + water [GO_REF:0000123]
   occurs in: cytosol [GO_REF:0000123]
   part of: glycolytic process [GO_REF:0000123]
   provides input for step 14 (CDC19 pyruvate kinase activity) [GO_REF:0000123]; step 13 (PYK2 pyruvate kinase activity) [GO_REF:0000123]
12. phosphopyruvate hydratase activity, enabled by ENO1 [GO_REF:0000123]
   2-phosphonato-D-glycerate(3-) => water + phosphonatoenolpyruvate [GO_REF:0000123]
   occurs in: cytosol [GO_REF:0000123]
   part of: glycolytic process [GO_REF:0000123]
   provides input for step 14 (CDC19 pyruvate kinase activity) [GO_REF:0000123]; step 13 (PYK2 pyruvate kinase activity) [GO_REF:0000123]
13. pyruvate kinase activity, enabled by PYK2 [GO_REF:0000123]
   phosphonatoenolpyruvate + hydron + ADP(3-) => pyruvate + ATP(4-) [GO_REF:0000123]
   occurs in: cytosol [GO_REF:0000123]
   part of: glycolytic process [GO_REF:0000123]
14. pyruvate kinase activity, enabled by CDC19 [GO_REF:0000123]
   hydron + ADP(3-) + phosphonatoenolpyruvate => pyruvate + ATP(4-) [GO_REF:0000123]
   occurs in: cytosol [GO_REF:0000123]
   part of: glycolytic process [GO_REF:0000123]

Gene products: CDC19, CPX-554, ENO1, ENO2, FBA1, FBP1, GPM1, PGI1, PGK1, PYK2, TDH1, TDH2, TDH3, TPI1

Model: glycolysis I (from glucose 6-phosphate)